Organism: Saccharophagus degradans (strain 2-40 / ATCC 43961 / DSM 17024)

Member: D-alanine--D-alanine ligase, gene ddl (Sde_0850), UniProt Q21MG7, EC 6.3.2.4
  2 D-alanine + ATP = D-alanyl-D-alanine + ADP + phosphate + H(+) [RHEA:11224]
  Cofactors: Mg(2+), Mn(2+)
  Location: Cytoplasm
  Evidence for the pathway: by sequence model
Member: Probable peptidoglycan glycosyltransferase FtsW, gene ftsW (Sde_0847), UniProt Q21MH0, EC 2.4.99.28
  [GlcNAc-(1->4)-Mur2Ac(oyl-L-Ala-gamma-D-Glu-L-Lys-D-Ala-D-Ala)](n)-di-trans,octa-cis-undecaprenyl diphosphate + beta-D-GlcNAc-(1->4)-Mur2Ac(oyl-L-Ala-gamma-D-Glu-L-Lys-D-Ala-D-Ala)-di-trans,octa-cis-undecaprenyl diphosphate = [GlcNAc-(1->4)-Mur2Ac(oyl-L-Ala-gamma-D-Glu-L-Lys-D-Ala-D-Ala)](n+1)-di-trans,octa-cis-undecaprenyl diphosphate + di-trans,octa-cis-undecaprenyl diphosphate + H(+) [RHEA:23708]
  Location: Cell inner membrane; Multi-pass membrane protein
  Evidence for the pathway: by sequence model
Member: Phospho-N-acetylmuramoyl-pentapeptide-transferase, gene mraY (Sde_0845), UniProt Q21MH2, EC 2.7.8.13
  UDP-N-acetyl-alpha-D-muramoyl-L-alanyl-gamma-D-glutamyl-meso-2,6-diaminopimeloyl-D-alanyl-D-alanine + di-trans,octa-cis-undecaprenyl phosphate = di-trans,octa-cis-undecaprenyl diphospho-N-acetyl-alpha-D-muramoyl-L-alanyl-D-glutamyl-meso-2,6-diaminopimeloyl-D-alanyl-D-alanine + UMP [RHEA:28386]
  Cofactors: Mg(2+)
  Location: Cell inner membrane; Multi-pass membrane protein
  Function: Catalyzes the initial step of the lipid cycle reactions in the biosynthesis of the cell wall peptidoglycan: transfers peptidoglycan precursor phospho-MurNAc-pentapeptide from UDP-MurNAc-pentapeptide onto the lipid carrier undecaprenyl phosphate, yielding undecaprenyl-pyrophosphoryl-MurNAc-pentapeptide, known as lipid I.
  Evidence for the pathway: by sequence model
Member: UDP-N-acetylglucosamine 1-carboxyvinyltransferase, gene murA (Sde_3170), UniProt Q21FV2, EC 2.5.1.7
  phosphoenolpyruvate + UDP-N-acetyl-alpha-D-glucosamine = UDP-N-acetyl-3-O-(1-carboxyvinyl)-alpha-D-glucosamine + phosphate [RHEA:18681]
  Location: Cytoplasm
  Evidence for the pathway: by sequence model
Member: UDP-N-acetylmuramate--L-alanine ligase, gene murC (Sde_0849), UniProt Q21MG8, EC 6.3.2.8
  UDP-N-acetyl-alpha-D-muramate + L-alanine + ATP = UDP-N-acetyl-alpha-D-muramoyl-L-alanine + ADP + phosphate + H(+) [RHEA:23372]
  Location: Cytoplasm
  Evidence for the pathway: by sequence model
Member: UDP-N-acetylmuramoylalanine--D-glutamate ligase, gene murD (Sde_0846), UniProt Q21MH1, EC 6.3.2.9
  UDP-N-acetyl-alpha-D-muramoyl-L-alanine + D-glutamate + ATP = UDP-N-acetyl-alpha-D-muramoyl-L-alanyl-D-glutamate + ADP + phosphate + H(+) [RHEA:16429]
  Location: Cytoplasm
  Evidence for the pathway: by sequence model
Member: UDP-N-acetylglucosamine--N-acetylmuramyl-(pentapeptide) pyrophosphoryl-undecaprenol N-acetylglucosamine transferase, gene murG (Sde_0848), UniProt Q21MG9, EC 2.4.1.227
  di-trans,octa-cis-undecaprenyl diphospho-N-acetyl-alpha-D-muramoyl-L-alanyl-D-glutamyl-meso-2,6-diaminopimeloyl-D-alanyl-D-alanine + UDP-N-acetyl-alpha-D-glucosamine = di-trans,octa-cis-undecaprenyl diphospho-[N-acetyl-alpha-D-glucosaminyl-(1->4)]-N-acetyl-alpha-D-muramoyl-L-alanyl-D-glutamyl-meso-2,6-diaminopimeloyl-D-alanyl-D-alanine + UDP + H(+) [RHEA:31227]
  Location: Cell inner membrane; Peripheral membrane protein; Cytoplasmic side
  Function: Cell wall formation. Catalyzes the transfer of a GlcNAc subunit on undecaprenyl-pyrophosphoryl-MurNAc-pentapeptide (lipid intermediate I) to form undecaprenyl-pyrophosphoryl-MurNAc-(pentapeptide)GlcNAc (lipid intermediate II).
  Evidence for the pathway: by sequence model

Pathway: peptidoglycan biosynthesis (cell wall biogenesis) in Saccharophagus degradans (strain 2-40 / ATCC 43961 / DSM 17024).
